# uncharacterized protein
KEGG ortholog K06938

[Functional classification]
* KEGG Orthology (KO) > Not Included in Pathway or Brite > Poorly characterized > Function unknown

[Genes in model organisms]
* Escherichia coli K-12 MG1655: ydhL
* Pseudomonas aeruginosa PAO1: PA1788, PA3752

[Cross-references]
* COG: COG3313
